Possible Homo sapiens genes, matched automatically to the figure's text: PPAT, PC, MTX1, DGAT1

Caption: Putative pathways leading to TAG accumulation in Arabidopsis cell cultures during nitrogen deprivation or following MTX treatment. (A) In the presence of MTX, cell growth and membrane synthesis stopped, and the net increase of FA resulted from TAG synthesis. Because TAG composition was rich in unsaturated FA and similar to the one of PC, we hypothesized that the newly synthesized FA were first incorporated into PC for desaturation. Since NPC were strongly enhanced whereas PDCT, PDAT, and LPCAT were downregulated, we propose that NPC is the main way from PC to TAG. We cannot exclude that a small pool of edited acyl-CoA contributed also to TAG synthesis. Since the level of Pi-choline was reduced in the presence of MTX, but not the level of PC, we hypothesized a strong recycling of Pi-choline. (B) During nitrogen deprivation, membrane lipids declined whereas TAG increased, but the total amount of FA remained almost unchanged. Because the FA composition in TAG resembled the one of PC, together with the decrease of GPAT expression, we hypothesized that these FA originated more from membrane lipids than de novo synthesis. The significant increase of NPC and DGAT expressions also strongly suggests a PC to DAG to TAG pathway. However, NPC was less expressed than in the MTX condition whereas more TAG accumulated, suggesting that other activities such as PDCT and/or PDAT might be involved. Alternatively, a small pool of edited acyl-CoA resulting from the breakdown of membrane lipids could also contribute to the production of TAG. The main routes are shown by wider arrows.
Paper: C1 Metabolism Inhibition and Nitrogen Deprivation Trigger Triacylglycerol Accumulation in Arabidopsis thaliana Cell Cultures and Highlight a Role of NPC in Phosphatidylcholine-to-Triacylglycerol Pathway. Coline E. Meï, et al. Front Plant Sci. 2016;7:2014. PMC5209388, F9
Pathway figure: Putative pathways leading to TAG accumulation in Arabidopsis cell cultures during nitrogen deprivation or following MTX treatment
